coniferonic acid (18:4(5Z,9Z,12Z,15Z)) (cpd30191) in ModelSEED biochemistry

Formed in:
- H2O + Triacylglycerol (16:0/18:1(11Z)/18:4(5Z,9Z,12Z,15Z)) <=> 1,2-Diacyl-sn-glycerol (1-hexadecanoyl,2-(11Z)-octadecenoyl, 16:0/18:1(11Z)) + coniferonic acid (18:4(5Z,9Z,12Z,15Z)) (rxn35098)
- H2O + Triacylglycerol (16:0/18:1(9Z)/18:4(5Z,9Z,12Z,15Z)) <=> 1,2-Diacyl-sn-glycerol (1-hexadecanoyl,2-(9Z)-octadecenoyl, 16:0/18:1(9Z)) + coniferonic acid (18:4(5Z,9Z,12Z,15Z)) (rxn35104)
- H2O + Triacylglycerol (18:0/18:1(9Z)/18:4(5Z,9Z,12Z,15Z)) <=> 1,2-Diacyl-sn-glycerol (1-octadecanoyl,2-(9Z)-octadecenoyl, 18:0/18:1(9Z)) + coniferonic acid (18:4(5Z,9Z,12Z,15Z)) (rxn35110)
- H2O + Triacylglycerol (18:1(11Z)/18:1(11Z)/18:4(5Z,9Z,12Z,15Z)) <=> 1,2-Diacyl-sn-glycerol (1,2-di-(11Z)-octadecenoyl, 18:1(11Z)/18:1(11Z)) + coniferonic acid (18:4(5Z,9Z,12Z,15Z)) (rxn35116)
- H2O + Triacylglycerol (18:1(11Z)/18:1(9Z)/18:4(5Z,9Z,12Z,15Z)) <=> 1,2-Diacyl-sn-glycerol (1-(11Z)-octadecenoyl,2-(9Z)-octadecenoyl, 18:1(11Z)/18:1(9Z)) + coniferonic acid (18:4(5Z,9Z,12Z,15Z)) (rxn35122)
- H2O + Triacylglycerol (18:1(9Z)/18:1(11Z)/18:4(5Z,9Z,12Z,15Z)) <=> 1,2-Diacyl-sn-glycerol (1-(9Z)-octadecenoyl,2-(11Z)-octadecenoyl, 18:1(9Z)/18:1(11Z)) + coniferonic acid (18:4(5Z,9Z,12Z,15Z)) (rxn35128)
- H2O + Triacylglycerol (18:1(9Z)/18:1(9Z)/18:4(5Z,9Z,12Z,15Z)) <=> 1,2-Diacyl-sn-glycerol (1,2-di-(9Z)-octadecenoyl, 18:1(9Z)/18:1(9Z)) + coniferonic acid (18:4(5Z,9Z,12Z,15Z)) (rxn35134)
- H2O + phosphatidylethanolamine (18:0/18:4(5Z,9Z,12Z,15Z)) <=> L-2-Lysophosphatidylethanolamine + coniferonic acid (18:4(5Z,9Z,12Z,15Z)) (rxn35186)
- H2O + phosphatidylethanolamine (18:1(11Z)/18:4(5Z,9Z,12Z,15Z)) <=> 1-Acyl-sn-glycero-3-phosphoethanolamine (18:1(11Z)) + coniferonic acid (18:4(5Z,9Z,12Z,15Z)) (rxn35190)
- H2O + phosphatidylethanolamine (18:1(9Z)/18:4(5Z,9Z,12Z,15Z)) <=> 1-Acyl-sn-glycero-3-phosphoethanolamine (18:1(9Z)) + coniferonic acid (18:4(5Z,9Z,12Z,15Z)) (rxn35194)
Consumed in:
- ATP + CoA + coniferonic acid (18:4(5Z,9Z,12Z,15Z)) <=> PPi + AMP + H+ + coniferonyl-coa (rxn34746)